large subunit ribosomal protein L18Ae
KEGG ortholog K02882
Symbol: RP-L18Ae, RPL18A, rplX

Pathways:
* Ribosome (map03010)
* Coronavirus disease - COVID-19 (map05171)

Functional classification:
* KEGG Orthology (KO) > Brite Hierarchies > Protein families: genetic information processing > Ribosome
* Ribosome > Ribosomal proteins > Eukaryotes > Large subunit
* Ribosomal proteins [br01610.html] > Ribosomal proteins in prokaryotes and eukaryotes

Genes in model organisms:
* Homo sapiens (human): RPL18A
* Mus musculus (house mouse): Rpl18a
* Drosophila melanogaster (fruit fly): RpL18A
* Caenorhabditis elegans (nematode): rpl-20
* Saccharomyces cerevisiae (budding yeast): RPL20A, RPL20B
* Arabidopsis thaliana (thale cress): AT1G17080, AT1G29965, RPL18AA, AT1G53560, AT2G34480, AT3G14600
* Rattus norvegicus (rat): Rpl18a, Rpl18al1
* Danio rerio (zebrafish): rpl18a
* Schizosaccharomyces pombe (fission yeast): rpl2002, rpl2001
* Oryza sativa japonica (Japanese rice): 4326318, 4326865, OsJ_03475, 4327700, 4339624, 4339625

Cross-references:
* COG: COG2157
* GO: 0022625

References:
* Odintsova TI et al. Characterization and analysis of posttranslational modifications of the human large cytoplasmic ribosomal subunit proteins by mass spectrometry and Edman sequencing. J Protein Chem 22:249-58 (2003) doi:10.1023/a:1025068419698
* Jakel S et al. Importins fulfil a dual function as nuclear import receptors and cytoplasmic chaperones for exposed basic domains. EMBO J 21:377-86 (2002) doi:10.1093/emboj/21.3.377
